MNXR114693: CTP:8-amino-3,8-dideoxy-D-manno-octulosonate cytidylyltransferase

Reaction: CTP + 8-amino-3,8-dideoxy-alpha-D-manno-octulosonate + H(+) = diphosphate + CMP-8-amino-3,8-dideoxy-beta-D-manno-octulosonate
Mass and charge balanced.
Compounds:
- CTP (MNXM1103718; chebi:37563), C9H12N3O14P3, charge -4, SMILES NC1=NC(=O)N([C@@H]2O[C@H](COP(=O)([O-])OP(=O)([O-])OP(=O)([O-])[O-])[C@@H](O)[C@H]2O)C=C1
- 8-amino-3,8-dideoxy-alpha-D-manno-octulosonate (MNXM146993; chebi:87091), C8H15NO7, charge 0, SMILES [NH3+]C[C@@H](O)[C@H]1O[C@@](O)(C(=O)[O-])C[C@@H](O)[C@H]1O
- H(+) (MNXM1; mnx:PROTON), H, charge 1, SMILES [H+]
- diphosphate (MNXM11; chebi:33019), HO7P2, charge -3, SMILES [H]OP(=O)([O-])OP(=O)([O-])[O-]
- CMP-8-amino-3,8-dideoxy-beta-D-manno-octulosonate (MNXM167459; chebi:176918), C17H27N4O14P, charge 0, SMILES NC[C@@H](O)[C@H]1O[C@](OP(=O)(O)OC[C@H]2O[C@@H](N3C=CC(N)=NC3=O)[C@H](O)[C@@H]2O)(C(=O)O)C[C@@H](O)[C@H]1O
EC numbers: 2.7.7.90 (8-amino-3,8-dideoxy-manno-octulosonate cytidylyltransferase)

The same reaction in each source database:
- KEGG R11396 (CTP:8-amino-3,8-dideoxy-D-manno-octulosonate cytidylyltransferase): CTP + 8-Amino-3,8-dideoxy-D-manno-octulosonate <=> Diphosphate + CMP-8-amino-3,8-dideoxy-beta-D-manno-octulosonate
